tRNA processing

Organism: Escherichia coli K-12 MG1655
Source: EcoCyc 27.1

Identifier: PWY0-1479
Pathway class: Nucleic Acid Processing
Evidence: experimental
References: PMID 1400219, 7509797, 11871663

Summary:
tRNAs are the molecular adapters that allow the synthesis of proteins based on mRNAs transcribed from protein-coding genes. The active form of tRNA is generated by a combination of nuclease-based processing, the modification of select nucleosides, and finally charging via the tRNA charging enzymes.

tRNA processing is a multi-step pathway carried out by a mix of endonucleases and exonucleases. Processing begins with the endonucleolytic cleavage of individual tRNA precursors from RNAs containing multiple tRNAs. This initial cleavage can generate precursor molecules with a long 5' trailing end or with a short 5' extension. Precursors with a long trailer require additional exonucleolytic processing before the other nucleases in the pathway can act.

Following this initial processing step, a suite of ribonucleases cut down the 5' and 3' ends to yield the final, processed tRNA.

Although this processing pathway can function with as a few as one of its constituent exonucleases, the final tRNA product may be "imperfect," with a 3' end that may be longer or shorter than normal.

Reaction steps:
1. a polycistronic tRNA precursor + H2O => a tRNA precursor with a 5' extension and a long 3' trailer + a polycistronic tRNA precursor (EC 3.1.26.12; RXN0-6478)
   enzyme: ribonuclease, encoded by rne (b1084); cofactors: Mg2+; evidence: experimental, PMID 11871663
2. a tRNA precursor with a 5' extension and a long 3' trailer + n H2O => a tRNA precursor with a 5' extension and a short 3' extension + n nucleoside monophosphate (EC 3.1.13.1; RXN0-6479)
   enzyme: polynucleotide phosporylase, encoded by pnp (b3164); evidence: experimental, PMID 7509797
   enzyme: exoribonuclease II, encoded by rnb (b1286); evidence: experimental, PMID 7509797
3. a polycistronic tRNA precursor + H2O => a tRNA precursor with a 5' extension and a short 3' extension + a polycistronic tRNA precursor (EC 3.1.26.12; RXN0-6485)
   enzyme: ribonuclease, encoded by rne (b1084); cofactors: Mg2+; evidence: experimental, PMID 11871663
4. a tRNA precursor with a 5' extension and a short 3' extension + H2O => a tRNA precursor with a short 3' extension + a tRNA fragment (EC 3.1.26.5; 3.1.26.5-RXN)
   enzyme: ribonuclease, gene not recorded (protein RNase P); cofactors: Mg2+; inhibited by neomycin B; evidence: experimental, PMID 7509797, 386349. Note: RNase P has been extensively studied in E. coli strain MRE600, a non-K-12 strain that lacks RNase I activity [PMID 26802429]. For example, evidence for purified RNase P activity on pre-tRNA substrates in strain MRE600 has been presented in [PMID 4560501, 358197, 386349, 6164392, 6197186, 2423112, 7509797].
   follows step 2
5. a tRNA precursor with a short 3' extension => an uncharged tRNA + n nucleoside monophosphate (EC 3.1.13.5; RXN0-6484)
   enzyme: RNase T exonuclease, encoded by rnt (b1652); evidence: experimental, PMID 7509797
   enzyme: RNase D exonuclease, encoded by rnd (b1804); evidence: experimental, PMID 7509797. Note: RNases D, T and PH act on short sequences following the CCA at the 3'-terminus, whereas RNase II and PNPase remove longer sequences following the CCA at the 3'-terminus [PMID 7509797].
6. a tRNA precursor with a short 3' extension + n phosphate => an uncharged tRNA + n ribonucleoside diphosphate (EC 2.7.7.56; RXN0-6482)
   enzyme: phosphate-dependent exonuclease, encoded by rph (b3643); cofactors: Mn2+, Co2+, Mg2+, phosphate; activated by K+; inhibited by p-hydroxymercuribenzoate, EDTA, N-ethylmaleimide; Km phosphate 2000 µM, a tRNA precursor with a short 3' extension 1 µM. Note: The reaction is reversible in vitro, but probably unidirectional in vivo [PMID 1707683, 1512253].  The wild-type enzyme (i.e. not the truncated enzyme produced in E. coli K-12 MG1655) was purified and assayed by [PMID 1512253, 7509797].
   follows step 4
7. a tRNA precursor with a 5' extension and a short 3' extension => a tRNA precursor with a 5' extension + a ribonucleoside monophosphate (EC 3.1.13.5; RXN0-6483)
   enzyme: RNase T exonuclease, encoded by rnt (b1652); evidence: experimental, PMID 7509797
   enzyme: RNase D exonuclease, encoded by rnd (b1804); evidence: experimental, PMID 7509797. Note: RNases D, T and PH act on short sequences following the CCA at the 3'-terminus, whereas RNase II and PNPase remove longer sequences following the CCA at the 3'-terminus [PMID 7509797].
   follows step 3, 2
8. a tRNA precursor with a 5' extension and a short 3' extension + n phosphate => a tRNA precursor with a 5' extension + a ribonucleoside diphosphate (EC 2.7.7.56; RXN0-6481)
   enzyme: phosphate-dependent exonuclease, encoded by rph (b3643). Note: The reaction is reversible in vitro, but probably unidirectional in vivo [PMID 1707683, 1512253].  The wild-type enzyme (i.e. not the truncated enzyme produced in E. coli K-12 MG1655) was purified and assayed by [PMID 1512253, 7509797].
   follows step 3, 2
9. a tRNA precursor with a 5' extension and a long 3' trailer + H2O => a tRNA precursor with a 5' extension + a ribonucleoside monophosphate (EC 3.1.13.1; RXN0-4222)
   enzyme: RNase BN ribonuclease, encoded by rbn (b2268); cofactors: Mg2+, Co2+; activated by K+; evidence: experimental, PMID 10625642
   follows step 1
10. a tRNA precursor with a 5' extension + H2O => an uncharged tRNA + a tRNA fragment (EC 3.1.26.5; RXN0-6480)
   enzyme: ribonuclease, gene not recorded (protein RNase P); evidence: experimental, PMID 7509797
   follows step 7, 8

Genes (9): rne, pnp, rnb, rnt, rnd, rph, rbn, rnpA, rnpB
